A lipid-related gene of Mus musculus (LIPID MAPS Proteome Database).

Function: Nuclear hormone receptor. Involved in the retinoic acid response pathway. Binds 9-cis retinoic acid (9C-RA). Binds to both, class I regulatory element of major histocompatibility class I genes (CRE) and the estrogen response element (ERE).
Similarity: Belongs to the nuclear hormone receptor family. NR2 subfamily. {ECO:0000305}.
Similarity: Contains 1 nuclear receptor DNA-binding domain. {ECO:0000255 PROSITE-ProRule:PRU00407}.
Subcellular Location: Nucleus.
Tissue Specificity: In all tissues tested including brain, thymus spleen and liver.
KEGG pathways: Non-small cell lung cancer; Thyroid hormone signaling pathway
GO function: 9-cis retinoic acid receptor activity (IDA); protein homodimerization activity (IDA); RNA polymerase II distal enhancer sequence-specific DNA binding (IDA); RNA polymerase II regulatory region sequence-specific DNA binding (IDA); sequence-specific DNA binding (IGI); steroid hormone receptor activity (IEA); transcription regulatory region DNA binding (IDA); zinc ion binding (IEA)
GO process: cardiac muscle cell proliferation (IGI); cellular response to retinoic acid (IDA); in utero embryonic development (IGI); maternal placenta development (IGI); positive regulation of transcription from RNA polymerase II promoter (IGI); retinoic acid receptor signaling pathway (IDA); ventricular cardiac muscle cell differentiation (IMP)
GO component: nucleus (IEA)
Domains: Nuclear hormone receptor, ligand-binding; Nuclear hormone receptor, ligand-binding, core; Retinoid X receptor/HNF4; Steroid hormone receptor; Zinc finger, NHR/GATA-type; Zinc finger, nuclear hormone receptor-type

The entry described above is Rxrb, retinoid X receptor beta (Mus musculus).